Cblb (Cbl proto-oncogene b)
Mus musculus, PhosphoSitePlus regulatory sites

Protein type: Adaptor/scaffold; Calcium-binding; EC 6.3.2.-; Ligase; UBIQUITIN LIGASE; Ubiquitin conjugating system; Ubiquitin ligase
UniProt: Q3TTA7

Modified sites with a known effect (1):
- Y363 phosphorylation: TQEQYELyCEMGSTF | function: molecular association, regulation | protein binding: NMDAR2B (induced) | PMID 32606037
